Organism: Homo sapiens
Source: miRTarBase
Content: experimentally tested microRNA to target interactions; genes are those of the organism named

Repressed targets with strong evidence (27):
- BCL2L11 (BCL2 like 11): Luciferase reporter assay (site CACUGAUGAAUUUUGACAGGGUA); PMID 26824181
- MAPK8IP1 (mitogen-activated protein kinase 8 interacting protein 1): Luciferase reporter assay, qRT-PCR; PMID 28454224
- GP1BA (glycoprotein Ib platelet subunit alpha): Luciferase reporter assay, qRT-PCR (site ACAGGGU, ACTCCCU); PMID 27834869
- MAP2K6 (mitogen-activated protein kinase kinase 6): Luciferase reporter assay, Western blotting, qRT-PCR; PMID 33128541
- FASN (fatty acid synthase): CLASH, luciferasereporterassay, westernblotting, qrt-pcr; PMID 33128541
- SERPINE1 (serpin family E member 1): qRT-PCR, ELISA, Luciferase reporter assay, Western blot (site GAACUUUCCCCAAUUACAGGGUG); PMID 25554417
- BCL6 (BCL6 transcription repressor): Luciferase reporter assay, Western blot; PMID 26590574
- BTRC (beta-transducin repeat containing E3 ubiquitin protein ligase): Luciferase reporter assay, Microarray, qRT-PCR, Western blot (site GAAGUUGGCACACAGGGUUU); Luciferase reporter assay, Western blotting (site GTGAAGTTTGGCACACAGGGTT); PMID 20624982, 36199080
- USF2 (upstream transcription factor 2, c-fos interacting): Luciferase reporter assay, qRT-PCR, Western blot (site CUGGAGGUACUGAGACAGGGUG); PMID 19074828
- NCOR2 (nuclear receptor corepressor 2): qRT-PCR, Western blot; PMID 21212796
- PIK3CG (phosphatidylinositol-4,5-bisphosphate 3-kinase catalytic subunit gamma): Luciferase reporter assay, qRT-PCR, Western blot (site ACAGGGU, AGCGGGU); PMID 24522205
- BMAL1 (basic helix-loop-helix ARNT like 1): Immunofluorescence, Luciferase reporter assay, qRT-PCR, Western blotting; PMID 31832575
- SDC1 (syndecan 1): Luciferase reporter assay, qRT-PCR, Western blotting; PMID 32153518
- EPHA4 (EPH receptor A4): GFP reporter assay, Immunohistochemistry, qRT-PCR, Western blot (site ATTACATTCTGACAGGGTG, ATTACATTCTGTCTGCGAG); PMID 22996586
- MMP14 (matrix metallopeptidase 14): GFP reporter assay, qRT-PCR, Western blot; PMID 28383561
- RORA (RAR related orphan receptor A): PAR-CLIP, luciferasereporterassay, westernblotting, qrt-pcr; PMID 31832575
- TRA2B (transformer 2 beta homolog): Luciferase reporter assay (site CAUUUAAAAGGUUUUUCUACUGAAUCCAGGGUA); PMID 21118818
- CHL1 (cell adhesion molecule L1 like): Luciferase reporter assay (site GUGUUUAAGCCUAGAUGUCCCAU); PMID 22634495
- HOXA1 (homeobox A1): Luciferase reporter assay, qRT-PCR, Western blot, Reporter assay;Other (site CUAGAAAUGUUUAGGUUACUAAAACAGGGUG); qRT-PCR, Western blot (site AUUUCUAGAAAUGUUUAGGUUACUAAAACAGGGUGG); Luciferase reporter assay, qRT-PCR, Western blot, Other, Reporter assay;Other; PMID 16549775, 24498243, 20029422
- LEF1-AS1 (LEF1 antisense RNA 1): Luciferase reporter assay, Immunoprecipitaion (IP), qRT-PCR, In situ hybridization, Flow cytometry; PMID 32786108
- BDNF (brain derived neurotrophic factor): Luciferase reporter assay, qRT-PCR (site UCACAAACUUAAAGGAUUGCAAGGGC); Luciferase reporter assay, Western blotting, RNA-seq, qRT-PCR (site UUGUAUAUAUACAUAACAGGGUA); PMID 28112253, 32291635
- MAP3K7 (mitogen-activated protein kinase kinase kinase 7): Luciferase reporter assay, Microarray, qRT-PCR, Western blot, Reporter assay;Other (site AUACCAAGUUAAAGACAGGGUAUUAU); PMID 20624982
- SKA1 (spindle and kinetochore associated complex subunit 1): Luciferase reporter assay, Western blotting, qRT-PCR (site CUUUUGAACAUACCAACAGGGUAU); PMID 34002462
- ACTG1 (actin gamma 1): GFP reporter assay, qRT-PCR, Western blot (site agCAGCCUCUGAUCUGUGCAGGGUa, agCAGCCUCUGAUCTGUUCUCGCUa); PMID 28383561
- PTEN (phosphatase and tensin homolog): Luciferase reporter assay (site AUCCACAGGGU); Luciferase reporter assay, Western blot (site ACAGGGU, ACTCCCU); PMID 24100613, 26317552
- SRSF1 (serine and arginine rich splicing factor 1): Luciferase reporter assay (site UACAUGUGGGUACAGGGUG); PMID 21118818
- NOD2 (nucleotide binding oligomerization domain containing 2): Luciferase reporter assay, qRT-PCR; PMID 25281418

Weak evidence from CLASH, PMID 23622248 (246):
LYPD6, NAP1L1, LEMD3, APRT, ALDH1A2, NF2, RRP1B, EIF4H, EIF1AD, SHBG, MBD1, LAMC1, EPB41L2, SLC26A2, KXD1, KCTD11, TRAPPC12, YOD1, MED1, PPM1G, PPP1R12A, RPS9, FEM1B, UBTF, DDX42,
TAF15, SCAP, COPA, AGER, CDK8, ATP1A2, HSPA8, ARMCX3, SLC25A13, PLSCR1, PTPRT, HK1, NT5DC1, ARF3, GOSR2, SF3B4, RABL6, ABCG2, NUP37, MYEF2, ETS1, SNTB2, SORD, RELN, LSS,
ATP5PB, GTF3C2, TMEM179B, RPL15, BLTP2, OCRL, UHRF1, TUBA1A, HOXA3, TMEM106B, SYNJ1, ZFP30, CD59, EIF1, HOXD13, NUB1, ANO6, FAM168A, SLC25A5, IPCEF1, TENT4B, TENM3, ZNF618, RTKN2, RNF213,
PRPF8, NEK7, XPO7, PTPRG, TTC7A, PLA2G4A, NTMT1, C5, ZNF592, RLIM, AMPD2, CFAP298, PABPC3, UBE2D2, ARHGAP19, SF3B3, ACAA1, ODAD3, NACC2, PRRC2C, SLC3A2, NUP205, CEP128, BTAF1, INTS2,
PWP1, IQCB1, ARFGEF1, HNRNPF, ZC3H18, RIOK3, LMBR1L, CAB39L, ASB1, PLEKHB2, GLB1L3, MTF2, DVL1, ADPRS, NOP2, CDK19, ADCY9, NCSTN, ORAI2, AMPD1, EHD4, CNTLN, MSL3, SMCHD1, IGSF1,
UBE2Z, HSPA4, ZNF318, NOB1, HSPA1B, SLC41A3, E2F1, RPRD1A, GLOD4, NPTX1, STT3A, LRP3, SREBF1, C2CD2, AGBL2, MRC2, ADGRV1, FGFR1, FUS, JHY, AQP12B, GOLGA8A, CTNND1, EEF2, WDR74,
C12orf76, COL6A2, TGFB3, PRDX2, RPS29, B3GNT5, DENND11, MIS12, SUPT6H, PHB2, TSPAN33, PABPC1, VDAC1, SFPQ, POLR2A, PANK2, NOMO1, HIVEP3, PSMD13, PSMB1, PARL, ATG3, PFAS, MCPH1, USP11,
FAM219B, COX7B, KANK1, MOB3C, HSP90AA1, SPARC, MED12, MCU, ABCB7, OAZ1, UBE3C, GNAL, GEMIN5, KIF3B, AP5S1, LRFN1, DPYSL2, AMMECR1L, RUNDC3B, UBN2, DNAJB1, SPECC1, SYMPK, CYP8B1, GORASP2,
NT5DC3, COL4A3, MEAF6, FAT2, BCKDK, CSNK2A1, PIAS3, COL4A2, ESPL1, EXTL3, LIMA1, ZNF629, BCR, DLG4, MARS1, KIF21A, RALBP1, MTR, CUL3, ERLIN1, TRPM7, IGSF9B, RAB18, POLR2H, MLNR,
PLA2G4F, CARHSP1, CPED1, ERMN, RNF123, POLR3A, DDX54, MSANTD1, CHFR, SEPTIN9, CHRNA5, SLC2A3, PYGL, TPI1, RIOK2, SCD, GALNT1, KLHL6, EMB, KLHL23, NIPSNAP2

Weak evidence from ELISA, qRT-PCR, PMID 25281418 (2):
- IL12A (interleukin 12A)
- IL23A (interleukin 23 subunit alpha)

Weak evidence from HITS-CLIP, PMID 19536157 (8):
- CRY2 (cryptochrome circadian regulator 2)
- CSGALNACT1 (chondroitin sulfate N-acetylgalactosaminyltransferase 1)
- DGAT1 (diacylglycerol O-acyltransferase 1)
- ELOVL7 (ELOVL fatty acid elongase 7)
- FBXO31 (F-box protein 31)
- KIAA1143 (KIAA1143)
- OPA3 (outer mitochondrial membrane lipid metabolism regulator OPA3)
- SAPCD2 (suppressor APC domain containing 2)

Weak evidence from HITS-CLIP, PMID 21572407 (17):
AHSA2P, ANP32E, AXL, CDC6, CFAP97D1, CRIPT, GK5, H6PD, LIX1L, MRPS14, NUDT4, PDK3, PPFIBP1, SIRAL2, TIMM50, TMEM170A, XPNPEP3

Weak evidence from HITS-CLIP, PMID 23313552 (25):
- ACAD8 (acyl-CoA dehydrogenase family member 8)
- ACOT13 (acyl-CoA thioesterase 13)
- AHCY (adenosylhomocysteinase)
- APOC3 (apolipoprotein C3)
- C1GALT1 (core 1 synthase, glycoprotein-N-acetylgalactosamine 3-beta-galactosyltransferase 1)
- CARD8 (caspase recruitment domain family member 8)
- CENPL (centromere protein L)
- CLN8 (CLN8 transmembrane ER and ERGIC protein)
- CNKSR3 (CNKSR family member 3)
- EXOSC2 (exosome component 2)
- FRRS1 (ferric chelate reductase 1)
- FZD2 (frizzled class receptor 2)
- HHIP (hedgehog interacting protein)
- MCTS1 (MCTS1 re-initiation and release factor)
- PHAX (phosphorylated adaptor for RNA export)
- SLC5A5 (solute carrier family 5 member 5)
- TASOR (transcription activation suppressor)
- TMEM127 (transmembrane protein 127)
- UBXN7 (UBX domain protein 7)
- USP6NL (USP6 N-terminal like)
- WDR77 (WD repeat domain 77)
- XIAP (X-linked inhibitor of apoptosis)
- ZNF394 (zinc finger protein 394)
- ZNF574 (zinc finger protein 574)
- ZNF708 (zinc finger protein 708)

Weak evidence from HITS-CLIP, PMID 23824327 (29):
ALKBH4, API5, ATP1B4, BORCS5, C3orf36, C6orf89, CCNG1, CCS, CHAF1B, CHDH, CHMP1B, FAHD1, GSR, HLA-E, KLHDC8A, LILRA2, MAVS, MTX3, PHF20, POU2F2, RESF1, RNF2, SFT2D2, SLC11A2, SLC24A4,
TCF15, TMEM109, TTYH3, ZNF445

Weak evidence from HITS-CLIP, PMID 27418678 (1):
ZNF878

Weak evidence from Microarray, qRT-PCR, PMID 22815788 (4):
CNST RAP2A TIAM1 ZFAND5

Weak evidence from PAR-CLIP, HITS-CLIP, PMID 21572407 (1):
IRGQ

Weak evidence from PAR-CLIP, PMID 20371350 (3):
- CADM1 (cell adhesion molecule 1)
- RAPGEF2 (Rap guanine nucleotide exchange factor 2)
- TPM4 (tropomyosin 4)

Weak evidence from PAR-CLIP, PMID 21572407 (13):
ARHGAP18, ARSK, CRLF3, CSRNP3, FUT1, NDUFB5, ORC1, PAICS, RPS15A, SLC25A43, WDR13, ZNF223, ZNF280B

Weak evidence from PAR-CLIP, PMID 22012620 (10):
MTRNR2L11, SYNPO, HMGN2, MTRNR2L10, MTRNR2L7, MTRNR2L3, GSS, UGDH, ZNF502, RAB15

Weak evidence from PAR-CLIP, PMID 22100165 (1):
- SFRP1 (secreted frizzled related protein 1)

Weak evidence from PAR-CLIP, PMID 22291592 (1):
- GRK6 (G protein-coupled receptor kinase 6)

Weak evidence from PAR-CLIP, PMID 23446348 (19):
ZNF460, ONECUT3, ID4, SON, TFPI, NR2C2, USP9X, ANKRD33B, EBNA1BP2, S1PR2, TMT1A, CNOT6, FHL2, DVL3, GPCPD1, MAPKAPK5, PAFAH1B1, URGCP, PLA2G2C

Weak evidence from PAR-CLIP, PMID 23592263 (6):
H3-3B, TMED5, PPP1R15B, POC1A, MKNK2, H3-5

Weak evidence from PAR-CLIP, PMID 26701625 (2):
- FEM1A (fem-1 homolog A)
- AHCYL2 (adenosylhomocysteinase like 2)

Weak evidence from PAR-CLIP, PMID 27292025 (13):
- ZNF329 (zinc finger protein 329)
- ATIC (5-aminoimidazole-4-carboxamide ribonucleotide formyltransferase/IMP cyclohydrolase)
- QPCT (glutaminyl-peptide cyclotransferase)
- CCDC8 (coiled-coil domain containing 8 subunit of 3M complex)
- SLC48A1 (solute carrier family 48 member 1)
- ZBTB8A (zinc finger and BTB domain containing 8A)
- NCBP3 (nuclear cap binding subunit 3)
- CD3D (CD3 delta subunit of T-cell receptor complex)
- PSD4 (pleckstrin and Sec7 domain containing 4)
- SRP19 (signal recognition particle 19)
- TMED4 (transmembrane p24 trafficking protein 4)
- LPIN3 (lipin 3)
- FOXRED2 (FAD dependent oxidoreductase domain containing 2)

Weak evidence from Sequencing, PAR-CLIP, PMID 20371350 (4):
- CMPK1 (cytidine/uridine monophosphate kinase 1)
- ACVR2A (activin A receptor type 2A)
- SNX4 (sorting nexin 4)
- TRIM2 (tripartite motif containing 2)

Weak evidence from Sequencing, PMID 20371350 (36):
WEE1, E2F7, RBM17, LCA5, HOXB3, XRN1, TLE3, PANX1, MAPK8, NOP16, OMA1, GPR63, TMEM101, BLOC1S5, PUM2, PDPK1, ZBTB10, CREB5, GATAD2A, AJUBA, CRK, DUSP3, TFAP2C, BAMBI, THUMPD1,
YES1, BIRC5, NR1D2, ARPC5, RBM12B, ELOVL2, NDUFB6, IER3IP1, SERBP1, BCL2L13, LHFPL4

microRNA: hsa-miR-10a-5p
